Organism: Bos taurus
Type: enzyme
General function: Energy production and conversion
Specific function: Core subunit of the mitochondrial membrane respiratory chain NADH dehydrogenase (Complex I) that is believed to belong to the minimal assembly required for catalysis. Complex I functions in the transfer of electrons from NADH to the respiratory chain. The immediate electron acceptor for the enzyme is believed to be ubiquinone.

Associated metabolites
NAD; Ubiquinol; QH2; NADH; Ubiquinone; Ubiquinol-6

Protein: NADH-ubiquinone oxidoreductase chain 3 (gene ND3, UniProt B1P0L9, BMDBP00340)